EC 3.4.22.32: Stem bromelain (BRENDA) (part 1 of 4)
Reaction: broad specificity for cleavage of proteins, but strong preference for Z-Arg-Arg-/-NHMec amongst small molecule substrates
Class: Hydrolases > Acting on peptide bonds (peptidases) > Cysteine endopeptidases
Synonyms: acidic bromelain stem proteinase, BRM, Bromelain, Bromelain, stem, EC 3.4.22.4, EC 3.4.4.24, Pineapple stem bromelain, SBA, Sbm, stem bromelain

Protein in Ananas comosus: studied in [Rowan 1988, Rowan 1990a, Rowan 1994, Murachi 1970, Murachi 1976, Ritonja 1989, Rowan 1990b, Arroyo-Reyna 1995, Goto 1976, Wharton 1974a, Wharton 1974b, Murachi 1975, Carey 1983, Gray 1984, Shipton 1977, Shipton 1976, Bobb 1972, Lenarcic 1992, Dickson 1992, Suh 1992, Ko 1990, Goto 1980, Rasheedi 2003, Hatano 2002, Haq 2002]; studied in [Hatano 1998, Gaspani 2002, Gupta 2006a, Ahmad 2006a, Gupta 2006b, Rowan 2004, Hale 2004, Haq 2005, Juhasz 2008, Anwar 2007, Mahmood 2007, Grabovac 2006, Ahmad 2006b, Ahmad 2007, Gupta 2007, Baez 2007, Habib 2007, Kalra 2008, Bhattacharya 2009, Bhui 2009, Fitzhugh 2008, Secor 2008, Secor 2009, Dave 2010a, Ahmad 2009]; studied in [Chobotova 2010, Salampessy 2010, Dave 2010b, Xue 2010, Ferreira 2011, Dave 2011, Esti 2011, Amid 2011, Ilaria 2012, Pavan 2012, Esti 2015, Rani 2015, Banks 2013, Esti 2013, Al-Otaibi 2015]; bromelain A and B [Heinrikson 1976, Silverstein 1975]; enzyme forms: I-1, I-2, II-1, II-2 [Ota 1972]; 6 enzyme forms: SBB 1-5 and SBA [Ota 1985]; 2 enzyme forms: pI 9.45 (basic form), pI 4.7 (acidic form) [Minami 1971]; 2 forms: SB1 and SB2 [Takahashi 1973]; at least 8 basic proteolytically active components [Harrach 1995]; purified enzyme [Khan 2003]; 2 isozymes SBA/a and SBA/b [Harrach 1998]; P14518 [Khatoon 2007, Ramli 2018, Bhakuni 2019, Kumar 2017]; cultivar Red Spanish [Lopez-Garcia 2012]; cultivar Kannar [George 2014]; Morris variety [Misran 2019]; P14518 (from Thailand) [Manosroi 2017]; F1KD58 [Tap 2016]; P14518 (an unexplored French Guiana variety, collected in 1993) [Sao Paulo Barretto Miranda 2017]; O24641 [Ghensi 2019]
Natural substrates and products in Ananas comosus: protein + H2O -> peptides [Rasheedi 2003, Hatano 2002, Haq 2002, Hatano 1998, Khan 2003, Harrach 1998, Gaspani 2002]; enzyme reduces the amount of prostaglandin-E2 and substance P in vivo in inflammatory process in rats, while in vitro it induces an increase in the concentration of these inflammation mediators, thus the enzyme does not directly interact with the compounds, but has an antiinflammatory effect in vivo [Gaspani 2002]; bromelain possesses anti-inflammatory activity and reduces blood viscosity, prevents the aggregation of blood platelets, and improves ischemia-reperfusion injury, I/R, in a skeletal muscle model in adult Sprague-Dawley rats. The enzyme increases phosphorylation of Akt in rat heart both in the cytosolic and the nuclear fraction following I/R [Juhasz 2008]; phosphorylation and consequent degradation of IkappaBalpha, the inhibitor of the nuclear importing sequences of NF-kappaB, is blocked by bromelain, which also shows anti-inflammatory, anti-invasive and anti-metastatic properties, anti-tumor-initiating effects of bromelain in 2-stage mouse skin tumorigenesis model, overview. Bromelain treatment resulted in upregulation of p53 and Bax and subsequent activation of caspase 3 and caspase 9 with concomitant decrease in Bcl-2, and bromelain inhibits DMBA-induced DNA alkylation damage, overview [Bhui 2009]; bromelain from pineapple stem shows therapeutic benefits in a variety of inflammatory diseases, including murine inflammatory bowel disease, mechanism, overview. Bromelain primary long-term effect is abrogation of firm adhesion of leukocytes to blood vessels at the site of inflammation. These changes in adhesion are correlated with rapid re-expression of the bromelain-sensitive CD62L/L-selectin molecules that mediate rolling following in vivo bromelain treatment and minimal re-expression of CD128 [Fitzhugh 2008]; effects of orally administered bromelain in an ovalbumin-induced murine model of acute allergic airway disease in female C57BL/6J mice, bromelain causes decreased methacholine sensitivity, reduction in bronchoalveolar lavage eosinophils and interleukin-13 concentrations, as well as of CD19+ B cells and CD8+ T cells, as compared with controls, overview. Bromelain modulates lung lymphocytes during acute asthma [Secor 2008]; CD25 + H2O -> ? (bromelain proteolytically cleaved cell-surface CD25 from activated CD4+ T cells, a mechanism of action to exert therapeutic benefits in inflammatory conditions, overview) [Secor 2009]
Natural substrates and products in Ananas comosus: CD4+ T cells retain the ability to divide after bromelain treatment [Secor 2009]; P-selectin glycoprotein ligand-1 + H2O -> ? [Banks 2013]
Substrates and products in Ananas comosus: Benzyloxycarbonyl-Arg-Arg 4-methylcoumarin 7-amide + H2O -> Benzyloxycarbonyl-Arg-Arg + 7-amino-4-methylcoumarin [Rowan 1988, Rowan 1990a, Rowan 1994]; Benzyloxycarbonyl-Phe-Arg 4-methylcoumarin 7-amide + H2O -> Benzyloxycarbonyl-Phe-Arg + 7-amino-4-methylcoumarin [Rowan 1988, Rowan 1990a]; azocasein + H2O -> fragments of azocasein [Rowan 1990a]; Azocoll + H2O -> Hydrolyzed azocoll [Rowan 1990a]; Benzoyl-Phe-Val-Arg 4-methylcoumarin 7-amide + H2O -> ? [Rowan 1990a]; Benzyloxycarbonyl-Gly-Phe-citrulline 4-methylcoumarin 7-amide + H2O -> ? [Rowan 1990a]; Fibrin + H2O -> Hydrolyzed fibrin [Rowan 1990a]; Hemoglobin + H2O -> Hydrolyzed hemoglobin [Rowan 1990a]; Hide powder + H2O -> Hydrolyzed hide powder [Rowan 1990a]; Benzoyl-Arg-Arg 4-nitrophenyl ester + H2O -> Benzoyl-Arg-Arg + 4-nitrophenol [Rowan 1994]; Benzyloxycarbonyl-Arg-Arg 4-nitrophenyl ester + H2O -> Benzyloxycarbonyl-Arg-Arg + 4-nitrophenol [Rowan 1994]; acetyl-Gly ethyl ester + H2O -> acetyl-Gly + ethanol [Murachi 1970]; Benzoyl-DL-Ala ethyl ester + H2O -> Benzoyl-DL-Ala + ethanol [Murachi 1970]; Benzoyl-Gly ethyl ester + H2O -> Benzoyl-Gly + ethanol [Murachi 1970, Takahashi 1973]; Benzoyl-L-Arg amide + H2O -> Benzoyl-L-Arg + NH3 [Murachi 1970, Murachi 1976, Ota 1972, Minami 1971]; Benzoyl-L-Arg ethyl ester + H2O -> Benzoyl-L-Arg + ethanol [Murachi 1970, Minami 1971, Takahashi 1973]; Benzoyl-L-Arg methyl ester + H2O -> Benzoyl-L-Arg + methanol [Murachi 1970]; casein + H2O -> hydrolyzed casein [Murachi 1970, Ota 1972, Minami 1971, Takahashi 1973, Ko 1990, Gupta 2006b]; Gly ethyl ester + H2O -> Gly + ethanol [Murachi 1970]; L-Phe ethyl ester + H2O -> L-Phe + ethanol [Murachi 1970]; L-Tyr ethyl ester + H2O -> L-Tyr + ethanol [Murachi 1970]; Tosyl-L-Arg methyl ester + H2O -> Tosyl-L-Arg + methanol [Murachi 1970]; tosyl-L-Lys ethyl ester + H2O -> Tosyl-L-Lys + ethanol [Murachi 1970]; Tosyl-L-Lys methyl ester + H2O -> Tosyl-L-Lys + methanol [Murachi 1970]; Hemoglobin + H2O -> Hydrolyzed hemoglobin (denatured) [Murachi 1976]; N-Benzyloxycarbonyl-L-Phe-L-Ser methyl ester + H2O -> ? [Murachi 1976, Wharton 1974a, Wharton 1974b]; L-Pyroglutamyl-L-Phe-L-Leu 4-nitroanilide + H2O -> ? [Ota 1972, Harrach 1995]; overview: synthetic substrates [Ota 1985, Silverstein 1975]; Benzyloxycarbonyl-Gly 4-nitrophenyl ester + H2O -> Benzyloxycarbonyl-Gly + 4-nitrophenol [Silverstein 1975]; Benzyloxycarbonyl-L-Ala 4-nitrophenyl ester + H2O -> Benzyloxycarbonyl-L-Ala + 4-nitrophenol [Silverstein 1975]
Substrates and products in Ananas comosus: Benzyloxycarbonyl-L-Asn 4-nitrophenyl ester + H2O -> Benzyloxycarbonyl-L-Asn + 4-nitrophenol [Silverstein 1975]; Benzyloxycarbonyl-L-Lys 4-nitrophenyl ester + H2O -> Benzyloxycarbonyl-L-Lys + 4-nitrophenol [Silverstein 1975]; benzyloxycarbonyl-L-Tyr 4-nitrophenyl ester + H2O -> benzyloxycarbonyl-L-Tyr + 4-nitrophenol [Silverstein 1975]; substrate conformation of N-acylglycine thioester substrates in the active site by resonance spectroscopy [Carey 1983]; Benzoyl-citrulline 4-nitroanilide + H2O -> Benzoyl-citrulline + 4-nitroaniline [Gray 1984]; Benzoyl-DL-Arg 4-nitroanilide + H2O -> Benzoyl-DL-Arg + 4-nitroaniline [Gray 1984]; Benzyloxycarbonyl-citrulline 4-nitroanilide + H2O -> Benzyloxycarbonyl-citrulline + 4-nitroaniline [Gray 1984]; Benzyloxycarbonyl-Gly-citrulline 4-nitroanilide + H2O -> ? [Gray 1984]; Benzyloxycarbonyl-Gly-Phe-citrulline 4-nitroanilide + H2O -> ? [Gray 1984]; Benzyloxycarbonyl-Gly-Phe-Phe-citrulline 4-nitroanilide + H2O -> ? (best substrate) [Gray 1984]; Benzyloxycarbonyl-Gly-Pro-citrulline 4-nitroanilide + H2O -> ? [Gray 1984]; Benzyloxycarbonyl-Phe-citrulline 4-nitroanilide + H2O -> ? [Gray 1984]; Benzyloxycarbonyl-Pro-citrulline 4-nitroanilide + H2O -> ? [Gray 1984]; Tosyl-citrulline 4-nitroanilide + H2O -> Tosyl-citrulline + 4-nitroaniline [Gray 1984]; Isolated soybean protein + H2O -> ? [Suh 1992]; Wheat gluten + H2O -> Hydrolyzed wheat gluten [Suh 1992]; casein + H2O -> ? [Rasheedi 2003, Khan 2003, Mahmood 2007, Ahmad 2006b, Ahmad 2007, Gupta 2007, Habib 2007, Khatoon 2007, Kalra 2008, Dave 2011, Pavan 2012, Rani 2015, George 2014, Sao Paulo Barretto Miranda 2017]; tert-butyloxycarbonyl-Leu-Arg-Arg-4-methylcoumaryl-7-amide + H2O -> tert-butyloxycarbonyl-Leu-Arg-Arg + 7-amino-4-methylcoumarin [Hatano 1998]; benzyloxycarbonyl-Arg-Arg-NH-4-methylcoumarin 7-amide + H2O -> ? (synthetic substrate) [Harrach 1998]; benzyloxycarbonyl-Phe-Arg-NH-4-methylcoumarin 7-amide + H2O -> ? (synthetic substrate) [Harrach 1998]; benzyloxycarbonyl-Phe-Val-Arg-NH-4-methylcoumarin 7-amide + H2O -> ? (synthetic substrate) [Harrach 1998]; Pyr-Phe-Lys-4-nitroanilide + H2O -> Pyr-Phe-Lys + 4-nitroaniline (isozyme SBA/b is about 3fold less active than isozyme SBA/a) [Harrach 1998]; Benzyloxycarbonyl-Arg-Arg 4-methylcoumarin 7-amide + H2O -> Benzyloxycarbonyl-Arg-Arg + 7-amino-4-methylcoumarin (convenient substrate for stem bromelain, scarcely affected by fruit bromelain) [Rowan 2004]; benzyloxycarbonyl-Arg-Arg-p-nitroanilide + H2O -> benzyloxycarbonyl-Arg-Arg + p-nitroaniline [Hale 2004]
Substrates and products in Ananas comosus: N-alpha-benzyloxycarbonyl-Lys-p-nitrophenyl ester + H2O -> N-alpha-benzyloxycarbonyl-Lys + p-nitrophenol [Grabovac 2006]; hemoglobin + H2O -> L-Tyr + ? [Baez 2007]; Z-Arg-Arg-7-amido-4-methylcoumarin + H2O -> ? [Bhattacharya 2009]; bromelain proteolytically removes in vitro a number of cell surface molecules that are vital to leukocyte trafficking, including CD128a/CXCR1 and CD128b/CXCR2 that serve as receptors for the human neutrophil chemoattractant IL-8 and its murine homologues. In vivo bromelain treatment generates a 50-85% reduction in human neutrophil migration in 3 different murine models of leukocyte migration into the inflamed peritoneal cavity, and bromelain treatment inhibits IL-8-stimulated migration of human neutrophils in vitro [Fitzhugh 2008]; CD25 + H2O -> ? (soluble CD25is a therapeutic target in inflammation, autoimmunity and allergy) [Secor 2009]; Meuchenia sp. insoluble muscle protein + H2O -> hydrolyzed Meuchenia sp. insoluble muscle protein [Salampessy 2010]; casein + H2O -> L-Tyr + ? [Xue 2010, Misran 2019]; Bz-Phe-Val-Arg-4-nitroanilide + H2O -> ? [Esti 2011]; Gelatin + H2O -> ? [Amid 2011, Pavan 2012]; Nalpha-CBZ-L-lysine 4-nitrophenyl ester + H2O -> Nalpha-CBZ-L-lysine + 4-nitrophenol [Amid 2011]; Bz-Phe-Val-Arg-4-nitroanilide + H2O -> Bz-Phe-Val-Arg + 4-nitroaniline [Ilaria 2012, Esti 2015]; Z-Arg-Arg-4-nitroanilide + H2O -> ? [Ilaria 2012]; Hemoglobin + H2O -> ? [Lopez-Garcia 2012]; benzyl-Phe-Val-Arg-4-nitroanilide + H2O -> ? [Esti 2013]; casein + H2O -> (not stated) [Manosroi 2017]; benzyl-Phe-Val-Arg-4-nitroanilide + H2O -> benzyl-Phe-Val-Arg + 4-nitroaniline [Ramli 2018]; benzyloxycarbonyl-Arg-Arg-4-nitroanilide + H2O -> benzyloxycarbonyl-Arg-Arg + 4-nitroaniline (preferred substrate of stem bromelain) [Ramli 2018]; casein + H2O -> ? (denatured casein) [Bhakuni 2019]
Activators (+) in Ananas comosus: 2,3-dimercapto-1-propanol (not as effective in activation as cysteine) [Minami 1971]; cysteine (inactive unless treated with) [Minami 1971]; DTT (not as effective in activation as cysteine) [Minami 1971]; Thioglycol (not as effective in activation as cysteine) [Minami 1971]; like ficin and unlike papain, bromelain does not possess a carboxyl group capable of enhancing the rate of reaction of the active-centre thiol group with 4-chloro-7-nitrobenzo-2-oxa-1,3-diazole [Shipton 1976]; Guanidine-HCl (at 2 mM) [Ahmad 2007]; Urea (at 5 M and 8-9 M) [Ahmad 2007]; bromelain activator solution consists of 0.02 M EDTA and 0.05 M L-cysteine, pH 8.0 [Xue 2010]
Inhibitors (-) in Ananas comosus: L-3-carboxy-2,3-trans-epoxypropionylleucylamido(4-guanidino)butane (irreversible) [Rowan 1988, Rowan 1994]; scarcely inhibited by chicken cystatin (amino acid sequence and implications for weak binding of cystatin) [Rowan 1988, Rowan 1990a, Rowan 1994, Ritonja 1989]; not: DFP [Murachi 1970]; alpha2-Macroglobulin [Murachi 1976]; Human plasma [Murachi 1976]; alpha1-antitrypsin [Murachi 1976]; Rabbit anti-stem bromelain antibodies [Murachi 1976]; Inhibitor from pineapple stem (properties of the inhibitor) [Heinrikson 1976]; Potato cysteine proteinase inhibitor [Rowan 1990b]; phenylmercuric acetate [Silverstein 1975]; HgCl2 [Minami 1971]; iodoacetic acid [Minami 1971]; PCMB [Minami 1971]; Inhibitor from pineapple stem [Lenarcic 1992]; PCMB (cysteine restores activity) [Suh 1992]; sulfhydryl reagent [Suh 1992]; Ananas comosus bromelain inhibitor (competitive inhibition, several isoforms of the native double-chain protein, inhibition mechanism, structure-function relationship, structure modeling of inhibitor protein, bromelain inhibitor VI: PDB 1Bl6) [Hatano 2002]; Ananas comosus bromelain inhibitor (purified from stem, several isoforms of the native inhibitor protein consisting of multiple light and heavy chains, overview, 3D-structure model) [Hatano 1998]; cystatin (chicken, weak inhibition) [Harrach 1998]; trans-epoxysuccinyl-L-leucylamido-(4-guanidino)butane (i.e. E-64, slow inactivation) [Harrach 1998]; 2-hydroxyethyl disulfide [Rowan 2004]; E-64 (weak inhibition) [Rowan 2004]; no inhibition by cystatin [Rowan 2004]; Guanidine-HCl (complete loss of activity at 6 M guanidine-HCl) [Ahmad 2007]; sucrose (bromelain in the presence of 1 M sucrose is destabilized under thermal stress, the average melting temperature decrease by 5°C, additionally the enzyme is inactivated faster at 60°C) [Habib 2007]; trehalose (bromelain in the presence of 1 M trehalose is destabilized under thermal stress, the average melting temperature decrease by 7°C, additionally the enzyme is inactivated faster at 60°C) [Habib 2007]; reversible inactivation of the protease in 10 mM Na-phosphate, pH 7.5 containing 5 mM of Na-tetrathionate, during purification, reactivation by 8 mM of DTT and 4 mM of EDTA in the same buffer at 25°C [Bhattacharya 2009]; SDS (SDS acts as a partial non-competitive inhibitor, 97% inhibition at 100 mM, detailed interaction study and inhibition mechanism, bromelain is partly resistant to SDS binding and denaturation, overview. SDS at submicellar level, below 5 mM, causes conformation change of bromelain leading to a stable entity) [Bhattacharya 2009]
Inhibitors (-) in Ananas comosus: SDS (for native bromelain, SDS at 4 and 5 mg/ml causes a significant inhibition of 57% and 61%, respectively) [Xue 2010]; ethanol (competitive inhibitor) [Esti 2011]; gallic tannins or ellagic tannins show no inhibitory activity [Esti 2011]; sulfur dioxide (strong inhibitor) [Esti 2011]; ethanol (competitive inhibition) [Esti 2015]; grape skin and seed tannins exert uncompetitive inhibition [Esti 2015]; E-64 (irreversible inhibition) [Lopez-Garcia 2012]; Dextran (dextran 70 kDa, for dextran, the crowding effect clearly depends on its molecular weight) [Bhakuni 2019]; crowders, such as dextran (D70) and polyethylene glycol (P12 and P20), destablize and deactivate native bromelain, absorption spectra in phosphate buffer, overview. PEGs tend to have different effects on different proteins depending upon the chemical nature of proteins, while for dextran, the crowding effect clearly depends on its molecular weight. PEG does not seem to follow the size-dependent crowding effect as in the case of dextran [Bhakuni 2019]; polyethylene glycol 12000 [Bhakuni 2019]; polyethylene glycol 20000 [Bhakuni 2019]; stability of bromelain in the presence of EDTA and sodium benzoate [Sao Paulo Barretto Miranda 2017]; the imidazolium-based ionic liquids, 1-butyl-3-methylimidazolium chloride, 1-butyl-3-methylimidazolium bromide, and 1-butyl-3-methylimidazolium iodide, act as destabilizers on stem bromelain, analysis using UV-visible spectroscopy, steady-state and thermal fluorescence, circular dichroism spectroscopy and dynamic light scattering measurements, overview [Kumar 2017]
Ki in Ananas comosus: k2/Ki for E-64 [Harrach 1998]; 0.1 mM for chicken cystatin (both isozymes, pH 6.0, 25°C) [Harrach 1998]; 0.145 mM for SDS (25°C) [Bhattacharya 2009]
IC50 in Ananas comosus: 0.55 mM for SDS (25°C) [Bhattacharya 2009]

References:
[Rowan 1988] Rowan, A.D.; Buttle, D.J.; Barrett, A.J. Ananain: a novel cysteine proteinase found in pineapple stem (1988), Arch. Biochem. Biophys., 267, 262-270.
[Rowan 1990a] Rowan, A.D.; Buttle, D.J.; Barrett, A.J. The cysteine proteinases of the pineapple plant (1990), Biochem. J., 266, 869-875.
[Rowan 1994] Rowan, A.D.; Buttle, D.J. Pineapple cysteine endopeptidases (1994), Methods Enzymol., 244, 555-568.
[Murachi 1970] Murachi, T. Bromelain enzymes (1970), Methods Enzymol., 19, 273-284.
[Murachi 1976] Murachi, T. Bromelain enzymes (1976), Methods Enzymol., 45, 475-485.
[Heinrikson 1976] Heinrikson, R.L.; Kezdy, F.J. Acidic cysteine protease inhibitors from pineapple stem (1976), Methods Enzymol., 45, 740-751.
[Ritonja 1989] Ritonja, A.; Rowan, A.D.; Buttle, D.J.; Rawlings, N.D.; Turk, V.; Barrett, A.J. Stem bromelain: amino acid sequence and implications for weak binding of cystatin (1989), FEBS Lett., 247, 419-424.
[Ota 1972] Ota, S.; Horie, K.; Hagino, F.; Hashimoto, C.; Date, H. Fractionation and some properties of the proteolytically active components of bromelains in the stem and the fruit of the pineapple plant (1972), J. Biochem., 71, 817-830.
[Ota 1985] Ota, S.; Muta, E.; Katahira, Y.; Okamoto, Y. Reinvestigation of fractionation and some properties of the proteolytically active components of stem and fruit bromelains (1985), J. Biochem., 98, 219-228.
[Rowan 1990b] Rowan, A.D.; Brzin, J.; Buttle, D.J.; Barrett, A.J. Inhibition of cysteine proteinases by a protein inhibitor from potato (1990), FEBS Lett., 269, 328-330.
[Arroyo-Reyna 1995] Arroyo-Reyna, A.; Hernandez-Arana, A. The thermal denaturation of stem bromelain is consistent with an irreversible two-state model (1995), Biochim. Biophys. Acta, 1248, 123-128.
[Goto 1976] Goto, K.; Murachi, T.; Takahashi, N. Structural studies on stem bromelain isolation, characterization and alignment of the cyanogen bromide fragments (1976), FEBS Lett., 62, 93-95.
[Silverstein 1975] Silverstein, R.M.; Kezdy, F.J. Characterization of the pineapple stem proteases (bromelains) (1975), Arch. Biochem. Biophys., 167, 678-686.
[Wharton 1974a] Wharton, C.W. The structure and mechanism of stem bromelain. Evaluation of the homogeneity of purified stem bromelain, determination of the molecular weight and kinetic analysis of the bromelain-catalysed hydrolysis of N-benzyloxycarbonyl-L-phenylalanyl-L-serine methyl ester (1974), Biochem. J., 143, 575-586.
[Wharton 1974b] Wharton, C.W.; Cornish-Bowden, A.; Brocklehurst, K.; Crook, E.M. Kinetics of the hydrolysis of N-benzoyl-L-serine methyl ester catalysed by bromelain and by papain. Analysis of modifier mechanisms by lattice nomography, computational methods of parameter evaluation for substrate-activated catalyses and consequences of postulated non-productive binding in bromelain- and papain-catalysed hydrolyses (1974), Biochem. J., 141, 365-381.
[Minami 1971] Minami, Y.; Doi, E.; Hata, T. Fractionation, purification, and some properties of proteolytic enzymes from stem bromelain (1971), Agric. Biol. Chem., 35, 1419-1430.
[Murachi 1975] Murachi, T.; Tsudzuki, T.; Okumura, K. Photosensitized inactivation of stem bromelain. Oxidation of histidine, methionine, and tryptophan residues (1975), Biochemistry, 14, 249-255.
[Takahashi 1973] Takahashi, N.; Yasuda, Y.; Goto, K.; Miyake, T.; Murachi, T. Multiple molecular forms of stem bromelain. Isolation and characterization of two closely related components, SB1 and SB2 (1973), J. Biochem., 74, 355-373.
[Carey 1983] Carey, P.R.; Ozaki, Y.; Storer, A.C. Comparison of the substrate conformations in the active sites of papain, chymopapain, ficin and bromelain by resonance Raman spectroscopy (1983), Biochem. Biophys. Res. Commun., 117, 725-731.
[Gray 1984] Gray, C.J.; Boukouvalas, J.; Szawelski, R.J.; Wharton, C.W. Benzyloxycarbonylphenylalanylcitrulline p-nitroanilide as a substrate for papain and other plant cysteine proteinases (1984), Biochem. J., 219, 325-328.
[Shipton 1977] Shipton, M.; Brocklehurst, K. Benzofuroxan as a thiol-specific reactivity probe. Kinetics of its reactions with papain, ficin, bromelain and low-molecular-weight thiols (1977), Biochem. J., 167, 799-810.
[Shipton 1976] Shipton, M.; Stuchbury, T.; Brocklehurst, K. 4-Chloro-7-nitrobenzo-2-oxa-1,3-diazole as a reactivity probe for the investigation of the thiol proteinases. evidence that ficin and bromelain may lack carboxyl groups conformationally equivalent to that of aspartic acid-158 of papain (1976), Biochem. J., 159, 235-244.
[Bobb 1972] Bobb, D. Isolation of stem bromelain by affinity chromatography and its partial characterization by gel electrophoresis (1972), Prep. Biochem., 2, 347-354.
[Lenarcic 1992] Lenarcic, B.; Ritonja, A.; Turk, B.; Dolenc, I.; Turk, V. Characterization and structure of pineapple stem inhibitor of cysteine proteinases (1992), Biol. Chem. Hoppe-Seyler, 373, 459-464.
[Dickson 1992] Dickson, S.R.; Bickerstaff, G.F. Properties of immobilized bromelain (1992), Biochem. Soc. Trans., 20, 23S.
[Harrach 1995] Harrach, T.; Eckert, K.; Schulze-Forster, K.; Nuck, R.; Grunow, D.; Maurer, H.R. Isolation and partial characterization of basic proteinases from stem bromelain (1995), J. Protein Chem., 14, 41-52.
[Suh 1992] Suh, H.J.; Lee, H.; Cho, H.Y.; Yang, H.C. Purification and characterization of bromelain isolated from pineapple (1992), Han'guk Nonghwa Hakhoechi, 35, 300-307.
[Ko 1990] Ko, Y.H.; Kang, Y.J. Isolation and partial characterization of proteolytic enzymes from stems of pineapples cultivated in Cheju Island (1990), Nonmunjip-Cheju Taehakkyo, Chayon Kwahakpyon, 31, 137-142.
[Goto 1980] Goto, K.; Takahashi, N.; Murachi, T. Structural studies on stem bromelain. Cyanogen bromide cleavage and amino acid sequence of carboxyl-terminal half of the molecule (1980), Int. J. Pept. Protein Res., 15, 335-341.
[Rasheedi 2003] Rasheedi, S.; Haq, S.K.; Khan, R.H. Guanidine hydrochloride denaturation of glycosylated and deglycosylated stem bromelain (2003), Biochemistry, 68, 1097-1100.
[Hatano 2002] Hatano, K.; Sawano, Y.; Tanokura, M. Structure-function relationship of bromelain isoinhibitors from pineapple stem (2002), Biol. Chem., 383, 1151-1156.
[Haq 2002] Haq, S.K.; Rasheedi, S.; Khan, R.H. Characterization of a partially folded intermediate of stem bromelain at low pH (2002), Eur. J. Biochem., 269, 47-52.
[Hatano 1998] Hatano, K.; Tanokura, M.; Takahashi, K. The amino acid sequences of isoforms of the bromelain inhibitor from pineapple stem (1998), J. Biochem., 124, 457-461.
[Khan 2003] Khan, R.H.; Rasheedi, S.; Haq, S.K. Effect of pH, temperature and alcohols on the stability of glycosylated and deglycosylated stem bromelain (2003), J. Biosci., 28, 709-714.
[Harrach 1998] Harrach, T.; Eckert, K.; Maurer, H.R.; Machleidt, I.; Machleidt, W.; Nuck, R. Isolation and characterization of two forms of an acidic bromelain stem proteinase (1998), J. Protein Chem., 17, 351-361.
[Gaspani 2002] Gaspani, L.; Limiroli, E.; Ferrario, P.; Bianchi, M. In vivo and in vitro effects of bromelain on PGE2 and SP concentrations in the inflammatory exudate in rats (2002), Pharmacology, 65, 83-86.
[Gupta 2006a] Gupta, P.; Saleemuddin, M.; Khan, R.H. Hydrophobic interactions are the prevalent force in bromelain:Fab complex (2006), Biochemistry, 71, S31-S37.
[Ahmad 2006a] Ahmad, B.; Ansari, M.A.; Sen, P.; Khan, R.H. Low versus high molecular weight poly(ethylene glycol)-induced states of stem bromelain at low pH: stabilization of molten globule and unfolded states (2006), Biopolymers, 81, 350-359.
[Gupta 2006b] Gupta, P.; Saleemuddin, M. Bioaffinity based oriented immobilization of stem bromelain (2006), Biotechnol. Lett., 28, 917-922.
[Rowan 2004] Rowan, A.D. Stem bromelain (2004), Handbook of proteolytic enzymes (Barrett, A. J. , Rawlings, N. D. , Woessner, J. F. , eds. ) Academic Press, 2, 1136-1137.
[Hale 2004] Hale, L.P. Proteolytic activity and immunogenicity of oral bromelain within the gastrointestinal tract of mice (2004), Int. Immunopharmacol., 4, 255-264.
[Haq 2005] Haq, S.K.; Rasheedi, S.; Sharma, P.; Ahmad, B.; Khan, R.H. Influence of salts and alcohols on the conformation of partially folded intermediate of stem bromelain at low pH (2005), Int. J. Biochem. Cell Biol., 37, 361-374.
[Juhasz 2008] Juhasz, B.; Thirunavukkarasu, M.; Pant, R.; Zhan, L.; Penumathsa, S.V.; Secor, E.R.; Srivastava, S.; Raychaudhuri, U.; Menon, V.P.; Otani, H.; Thrall, R.S.; Maulik, N. Bromelain induces cardioprotection against ischemia-reperfusion injury through Akt/FOXO pathway in rat myocardium (2008), Am. J. Physiol. Heart Circ. Physiol., 294, H1365-H1370.
[Anwar 2007] Anwar, T.; Ahmad, B.; Younus, H. Cross-linked stem bromelain: A more stabilized active preparation (2007), Biocatal. Biotransform., 25, 453-458.
[Mahmood 2007] Mahmood, R.; Saleemuddin, M. Additional stabilization of stem bromelain coupled to a thermosensitive polymer by uniform orientation and using polyclonal antibodies (2007), Biochemistry (Moscow), 72, 307-312.
[Grabovac 2006] Grabovac, V.; Bernkop-Schnuerch, A. Improvement of the intestinal membrane permeability of low molecular weight heparin by complexation with stem bromelain (2006), Int. J. Pharm., 326, 153-159.
[Ahmad 2006b] Ahmad, B.; Khan, R.H. Studies on the acid unfolded and molten globule states of catalytically active stem bromelain: A comparison with catalytically inactive form (2006), J. Biochem., 140, 501-508.
[Ahmad 2007] Ahmad, B.; Shamim, T.A.; Haq, S.K.; Khan, R.H. Identification and characterization of functional intermediates of stem bromelain during urea and guanidine hydrochloride unfolding (2007), J. Biochem., 141, 251-259.
[Gupta 2007] Gupta, P.; Maqbool, T.; Saleemuddin, M. Oriented immobilization of stem bromelain via the lone histidine on a metal affinity support (2007), J. Mol. Catal. B, 45, 78-83.
[Baez 2007] Baez, R.; Lopes, M.T.; Salas, C.E.; Hernandez, M. In vivo antitumoral activity of stem pineapple (Ananas comosus) bromelain (2007), Planta Med., 73, 1377-1383.
[Habib 2007] Habib, S.; Khan, M.A.; Younus, H. Thermal destabilization of stem bromelain by trehalose (2007), Protein J., 26, 117-124.
[Khatoon 2007] Khatoon, H.; Younus, H.; Saleemuddin, M. Stem bromelain: an enzyme that naturally facilitates oriented immobilization (2007), Protein Pept. Lett., 14, 233-236.
[Kalra 2008] Kalra, N.; Bhui, K.; Roy, P.; Srivastava, S.; George, J.; Prasad, S.; Shukla, Y. Regulation of p53, nuclear factor kappaB and cyclooxygenase-2 expression by bromelain through targeting mitogen-activated protein kinase pathway in mouse skin (2008), Toxicol. Appl. Pharmacol., 226, 30-37.
[Bhattacharya 2009] Bhattacharya, R.; Bhattacharyya, D. Resistance of bromelain to SDS binding (2009), Biochim. Biophys. Acta, 1794, 698-708.
[Bhui 2009] Bhui, K.; Prasad, S.; George, J.; Shukla, Y. Bromelain inhibits COX-2 expression by blocking the activation of MAPK regulated NF-kappa B against skin tumor-initiation triggering mitochondrial death pathway (2009), Cancer Lett., 282, 167-176.
[Fitzhugh 2008] Fitzhugh, D.J.; Shan, S.; Dewhirst, M.W.; Hale, L.P. Bromelain treatment decreases neutrophil migration to sites of inflammation (2008), Clin. Immunol., 128, 66-74.
[Secor 2008] Secor, E.R.; Carson, W.F.; Singh, A.; Pensa, M.; Guernsey, L.A.; Schramm, C.M.; Thrall, R.S. Oral bromelain attenuates inflammation in an ovalbumin-induced murine model of asthma (2008), Evid. Based. Complement Alternat. Med., 5, 61-69.
[Secor 2009] Secor, E.R.; Singh, A.; Guernsey, L.A.; McNamara, J.T.; Zhan, L.; Maulik, N.; Thrall, R.S. Bromelain treatment reduces CD25 expression on activated CD4+ T cells in vitro (2009), Int. Immunopharmacol., 9, 340-346.
[Dave 2010a] Dave, S.; Mahajan, S.; Chandra, V.; Dkhar, H.K.; Sambhavi, H.K.; Gupta, P. Specific molten globule conformation of stem bromelain at alkaline pH (2010), Arch. Biochem. Biophys., 499, 26-31.
[Ahmad 2009] Ahmad, B.; Rathar, G.M.; Varshney, A.; Khan, R.H. pH-Dependent urea-induced unfolding of stem bromelain: Unusual stability against urea at neutral pH (2009), Biochemistry, 74, 1337-1343.
[Chobotova 2010] Chobotova, K.; Vernallis, A.B.; Majid, F.A. Bromelain's activity and potential as an anti-cancer agent: Current evidence and perspectives (2010), Cancer Lett., 290, 148-156.
[Salampessy 2010] Salampessy, J.; Phillips, M.; Seneweera, S.; Kailasapathy, K. Release of antimicrobial peptides through bromelain hydrolysis of leatherjacket (Meuchenia sp.) insoluble proteins (2010), Food Chem., 120, 556-560.
[Dave 2010b] Dave, S.; Dkhar, H.K.; Singh, M.P.; Gupta, G.; Chandra, V.; Mahajan, S.; Gupta, P. Hexafluoroisopropanol-induced helix-sheet transition of stem bromelain: correlation to function (2010), Int. J. Biochem. Cell Biol., 42, 938-947.
[Xue 2010] Xue, Y.; Wu, C.; Branford-White, C.; Ning, X.; Nie, H.; Zhu, L. Chemical modification of stem bromelain with anhydride groups to enhance its stability and catalytic activity (2010), J. Mol. Catal. B, 63, 188-193.
[Ferreira 2011] Ferreira, J.; Bresolin, L.; Silveira, E.; Tambourgi, E. Purification of bromelain from ananas comosus by PEG/phosphate ATPS (2011), Chem. Eng. Transact., 24, 931-936.
[Dave 2011] Dave, S.; Mahajan, S.; Chandra, V.; Gupta, P. Trifluoroethanol stabilizes the molten globule state and induces non-amyloidic turbidity in stem bromelain near its isoelectric point (2011), Int. J. Biol. Macromol., 49, 536-542.
[Esti 2011] Esti, M.; Benucci, I.; Liburdi, K.; Garzillo, A.M. Effect of wine inhibitors on free pineapple stem bromelain activity in a model wine system (2011), J. Agric. Food Chem., 59, 3391-3397.
[Amid 2011] Amid, A.; Ismail, N.; Yusof, F.; Salleh, H. Expression, purification, and characterization of a recombinant stem bromelain from Ananas comosus (2011), Process Biochem., 46, 2232-2239.
[Ilaria 2012] Ilaria, B.; Marco, E.; Katia, L.; Maria Vittoria, G.A. Pineapple stem bromelain immobilized on different supports: catalytic properties in model wine (2012), Biotechnol. Prog., 28, 1472-1477.
[Pavan 2012] Pavan, R.; Jain, S.; Shraddha, S.; Kumar, A. Properties and therapeutic application of bromelain: a review (2012), Biotechnol. Res. Int., 2012, 976203.
[Esti 2015] Esti, M.; Benucci, I.; Liburdi, K.; Garzillo, A. Immobilized pineapple stem bromelain activity in a wine-like medium: Effect of inhibitors (2015), Food Bioprod. Process., 93, 84-89.
[Rani 2015] Rani, A.; Venkatesu, P. Insights into the interactions between enzyme and co-solvents: stability and activity of stem bromelain (2015), Int. J. Biol. Macromol., 73, 189-201.
[Lopez-Garcia 2012] Lopez-Garcia, B.; Hernandez, M.; Segundo, B.S. Bromelain, a cysteine protease from pineapple (Ananas comosus) stem, is an inhibitor of fungal plant pathogens (2012), Lett. Appl. Microbiol., 55, 62-67.
[George 2014] George, S.; Bhasker, S.; Madhav, H.; Nair, A.; Chinnamma, M. Functional characterization of recombinant bromelain of Ananas comosus expressed in a prokaryotic system (2014), Mol. Biotechnol., 56, 166-174.
[Banks 2013] Banks, J.M.; Herman, C.T.; Bailey, R.C. Bromelain decreases neutrophil interactions with P-selectin, but not E-selectin, in vitro by proteolytic cleavage of P-selectin glycoprotein ligand-1 (2013), PLoS ONE, 8, e78988.
[Esti 2013] Esti, M.; Benucci, I.; Lombardelli, C.; Liburdi, K.; Garzillo, A. Papain from papaya (Carica papaya L.) fruit and latex: Preliminary characterization in alcoholic-acidic buffer for wine application (2013), Food Bioprod. Process., 91, 595-598.
[Al-Otaibi 2015] Al-Otaibi, W.R.; Virk, P.; Elobeid, M. Ameliorative potential of stem bromelain on lead-induced toxicity in Wistar rats (2015), Acta Biol. Hung., 66, 149-160 .
[Misran 2019] Misran, E.; Idris, A.; Mat Sarip, S.; Yaakob, H. Properties of bromelain extract from different parts of the pineapple variety Morris (2019), Biocatal. Agricult. Biotechnol., 18, 101095 .
[Manosroi 2017] Manosroi, W.; Chankhampan, C.; Manosroi, J.; Manosroi, A. In vitro anti-cancer activity comparison of the freeze-dried and spray-dried bromelain from pineapple stems (2017), Chiang Mai J. Sci., 44, 1407-1418 .
[Ramli 2018] Ramli, A.N.M.; Manas, N.H.A.; Hamid, A.A.A.; Hamid, H.A.; Illias, R.M. Comparative structural analysis of fruit and stem bromelain from Ananas comosus (2018), Food Chem., 266, 183-191 .
[Tap 2016] Tap, F.; Majid, F.; Khairudin, N. Structure prediction of stem bromelain from pineapples (Ananas comosus) using procaricain enzyme as a modelling template (2016), Int. J. Appl. Eng. Res., 11, 6109-6111 .
[Bhakuni 2019] Bhakuni, K.; Venkatesu, P. Does macromolecular crowding compatible with enzyme stem bromelain structure and stability? (2019), Int. J. Biol. Macromol., 131, 527-535 .
[Sao Paulo Barretto Miranda 2017] Sao Paulo Barretto Miranda, I.K.; Fontes Suzart Miranda, A.; Souza, F.V.; Vannier-Santos, M.A.; Pirovani, C.P.; Pepe, I.M.; Rodowanski, I.J.; Ferreira, K.T.; Mendes Souza Vaz, L.; de Assis, S.A. The biochemical characterization, stabilization studies and the antiproliferative effect of bromelain against B16F10 murine melanoma cells (2017), Int. J. Food Sci. Nutr., 68, 442-454 .
[Ghensi 2019] Ghensi, P.; Cucchi, A.; Bonaccorso, A.; Ferroni, L.; Gardin, C.; Mortellaro, C.; Zavan, B. In vitro effect of bromelain on the regenerative properties of mesenchymal stem cells (2019), J. Craniofac. Surg., 30, 1064-1067 .
[Kumar 2017] Kumar, P.; Jha, I.; Venkatesu, P.; Bahadur, I.; Ebenso, E. A comparative study of the stability of stem bromelain based on the variation of anions of imidazolium-based ionic liquids (2017), J. Mol. Liq., 246, 178-186 .